Participants:
- cholate (inside): CHEBI:29747; formula C24H39O5, charge -1; SMILES C[C@H](CCC(=O)[O-])[C@H]1CC[C@H]2[C@@H]3[C@H](O)C[C@@H]4C[C@H](O)CC[C@]4(C)[C@H]3C[C@H](O)[C@]12C
- ATP [ATP(4−)]: CHEBI:30616; formula C10H12N5O13P3, charge -4; SMILES Nc1ncnc2c1ncn2[C@@H]1O[C@H](COP(=O)([O-])OP(=O)([O-])OP(=O)([O-])[O-])[C@@H](O)[C@H]1O
- H2O [water]: CHEBI:15377; formula H2O, charge 0; SMILES O
- cholate (outside): CHEBI:29747; formula C24H39O5, charge -1; SMILES C[C@H](CCC(=O)[O-])[C@H]1CC[C@H]2[C@@H]3[C@H](O)C[C@@H]4C[C@H](O)CC[C@]4(C)[C@H]3C[C@H](O)[C@]12C
- ADP [ADP(3−)]: CHEBI:456216; formula C10H12N5O10P2, charge -3; SMILES Nc1ncnc2c1ncn2[C@@H]1O[C@H](COP(=O)([O-])OP(=O)([O-])[O-])[C@@H](O)[C@H]1O
- phosphate [hydrogenphosphate]: CHEBI:43474; formula HO4P, charge -2; SMILES O=P([O-])([O-])O
- H(+) [hydron]: CHEBI:15378; formula H, charge 1; SMILES [H+]
Reaction SMILES (left to right): [H][C@@]12C[C@H](O)CC[C@]1(C)[C@@]1([H])C[C@H](O)[C@@]3(C)[C@@]([H])(CC[C@]3([H])[C@H](C)CCC(=O)[O-])[C@]1([H])[C@H](O)C2.NC1=NC=NC2=C1N=CN2[C@@H]1O[C@H](COP(=O)([O-])OP(=O)([O-])OP(=O)([O-])[O-])[C@@H](O)[C@H]1O.[H]O[H]>>[H][C@@]12C[C@H](O)CC[C@]1(C)[C@@]1([H])C[C@H](O)[C@@]3(C)[C@@]([H])(CC[C@]3([H])[C@H](C)CCC(=O)[O-])[C@]1([H])[C@H](O)C2.NC1=NC=NC2=C1N=CN2[C@@H]1O[C@H](COP(=O)([O-])OP(=O)([O-])[O-])[C@@H](O)[C@H]1O.O=P([O-])([O-])O.[H+]
Status: approved, transport across a membrane, chemically balanced.

Enzymes curated in Swiss-Prot (5 proteins, 5 organisms):
- Homo sapiens (Human): ABCB11, Bile salt export pump (O95342; physiological direction left-to-right; experimental; PMID:16332456)
- Rattus norvegicus (Rat): Abcb11, Bile salt export pump (O70127; physiological direction left-to-right; experimental; PMID:16332456, PMID:9545351)
- Canis lupus familiaris (Dog) (Canis familiaris): Abcb11e, Bile salt export pump (B8K1W2; physiological direction left-to-right; by similarity)
- Mus musculus (Mouse): Abcb11, Bile salt export pump (Q9QY30; physiological direction left-to-right; by similarity)
- Oryctolagus cuniculus (Rabbit): ABCB11, Bile salt export pump (Q9N0V3; physiological direction left-to-right; by similarity)

Literature: PMID:16332456

These participants make up RHEA:50048: cholate(in) + ATP + H2O = cholate(out) + ADP + phosphate + H(+)
Gene Ontology function: GO:0015432 ABC-type bile acid transporter activity
Cross-references: Reactome R-HSA-194153.3
